Reaction: 4alpha-carboxy-ergosta-7,24(24(1))-dien-3beta-ol (MNXM10249) + 6 Fe(III)-[cytochrome b5] (MNXM1090126) + 4 H2O (WATER) = 6 Fe(II)-[cytochrome b5] (MNXM1090125) + 24-methylidenelophenol (MNXM1371336) + 3 O2 (MNXM735438)
Not balanced or not checked.

The same reaction in each source database:
- Rhea: 24-methylidenelophenol + 6 Fe(II)-[cytochrome b5] + 3 O2 + 5 H(+) = 4alpha-carboxy-ergosta-7,24(24(1))-dien-3beta-ol + 6 Fe(III)-[cytochrome b5] + 4 H2O

Names: plant 4alpha-monomethylsterol monooxygenase
EC numbers: 1.14.18.11 (plant 4alpha-monomethylsterol monooxygenase)
Source identifiers: Rhea 58868
MetaNetX MNXR171208
